MNXR205871: reaction in the MetaNetX namespace

Reaction: beta-D-arabinopyranose (MNXM1369504) + pyruvate (MNXM23) = 3-deoxy-D-manno-octulosonate (MNXM734869)
Mass and charge balanced.

The same reaction in each source database:
- VMH KDOS: Pyruvate + D-Arabinose => 3-Deoxy-D-manno-2-octulosonate
